HMGCL, 3-hydroxymethyl-3-methylglutaryl-CoA lyase (Homo sapiens)
============================================================

Lipid-related gene in the LIPID MAPS Proteome Database (LMP002403). Gene ID 3155. UniProt P35914.

Synonyms: HL
Alternate names: hydroxymethylglutaryl-CoA lyase, mitochondrial; HMG-CoA lyase; hydroxymethylglutaricaciduria; 3-hydroxy-3-methylglutaryl-CoA lyase; 3-hydroxy-3-methylglutarate-CoA lyase; 3-hydroxymethyl-3-methylglutaryl-Coenzyme A lyase; mitochondrial 3-hydroxy-3-methylglutaryl-CoA lyase
Map Location: 1p36.1-p35
EC Number: 4.1.3.4
Summary: The protein encoded by this gene belongs to the HMG-CoA lyase family. It is a mitochondrial enzyme that catalyzes the final step of leucine degradation and plays a key role in ketone body formation. Mutations in this gene are associated with HMG-CoA lyase deficiency. Alternatively spliced transcript variants encoding different isoforms have been found for this gene. [provided by RefSeq, Oct 2009]
Biophysicochemical Properties: Kinetic parameters: KM=200 uM for magnesium ion {ECO
Catalytic Activity: (S)-3-hydroxy-3-methylglutaryl-CoA = acetyl- CoA + acetoacetate. {ECO
Cofactor: Name=a divalent metal cation; Xref=ChEBI
Disease: 3-hydroxy-3-methylglutaryl-CoA lyase deficiency (HMGCLD) [MIM
Enzyme Regulation: Stimulated by reducing agents such as dithiothreitol (DTT).
Function: Key enzyme in ketogenesis (ketone body formation). Terminal step in leucine catabolism. Ketone bodies (beta- hydroxybutyrate, acetoacetate and acetone) are essential as an alternative source of energy to glucose, as lipid precursors and as regulators of metabolism. {ECO
Pathway: Metabolic intermediate metabolism; (S)-3-hydroxy-3- methylglutaryl-CoA degradation; acetoacetate from (S)-3-hydroxy-3- methylglutaryl-CoA
Similarity: Belongs to the HMG-CoA lyase family.
Subcellular Location: Mitochondrion matrix. Peroxisome. Note=Unprocessed form is peroxisomal.
Subunit: Homodimer; disulfide-linked. Can also form homotetramers.
Tissue Specificity: Highest expression in liver. Expressed in pancreas, kidey, intestine, testis, fibroblasts and lymphoblasts. Very low expression in brain and skeletal muscle. The relative expression of isoform 2 (at mRNA level) is highest in heart (30%), skeletal muscle (22%), and brain (14%).
KEGG pathways: Peroxisome
Reactome pathways: Synthesis of Ketone Bodies
GO function: carboxylic acid binding (IEA); fatty-acyl-CoA binding (IEA); hydroxymethylglutaryl-CoA lyase activity (IDA); magnesium ion binding (IDA); manganese ion binding (IDA); metal ion binding (IDA); protein homodimerization activity (IDA); receptor binding (IPI)
GO process: acyl-CoA metabolic process (IEA); cellular ketone body metabolic process (TAS); cellular lipid metabolic process (TAS); ketone body biosynthetic process (IDA); leucine catabolic process (NAS); liver development (IEA); mitochondrion organization (IEA); protein tetramerization (IDA); response to fatty acid (IEA); response to nutrient (IEA); response to starvation (IEA); small molecule metabolic process (TAS)
GO component: mitochondrial inner membrane (IEA); mitochondrial matrix (NAS); mitochondrion (IDA); peroxisome (IDA)
Domains: Aldolase-type TIM barrel; Hydroxymethylglutaryl-CoA lyase, active site; Pyruvate carboxyltransferase